Protein glycosylation: steps and enzymes across species (part 5 of 6)

Class: Protein modification. Curated in 151 organisms.

- Beta-1,2-xylosyltransferase (EC 2.4.2.38), 1 protein: N(4)-{beta-D-GlcNAc-(1->2)-alpha-D-Man-(1->3)-[beta-D-GlcNAc-(1->2)-alpha-D-Man-(1->6)]-beta-D-Man-(1->4)-beta-D-GlcNAc-(1->4)-beta-D-GlcNAc}-L-asparaginyl-[protein] + UDP-alpha-D-xylose = N(4)-{beta-D-GlcNAc-(1->2)-alpha-D-Man-(1->3)-[beta-D-GlcNAc-(1->2)-alpha-D-Man-(1->6)]-[beta-D-Xyl-(1->2)]-beta-D-Man-(1->4)-beta-D-GlcNAc-(1->4)-beta-D-GlcNAc}-L-asparaginyl-[protein] + UDP + H(+)
- Probable guanosine-diphosphatase (EC 3.6.1.42), 1 protein: GDP + H2O = GMP + phosphate + H(+)
- Dolichyl-diphosphooligosaccharide--protein glycosyltransferase subunit delta, 1 protein
- Putative alpha-1,3-mannosyltransferase MNN12 (EC 2.4.1.-), 1 protein
- Putative alpha-1,3-mannosyltransferase MNN13 (EC 2.4.1.-), 1 protein
- Putative alpha-1,3-mannosyltransferase MNN14 (EC 2.4.1.-), 1 protein
- Alpha-1,3-mannosyltransferase MNN15 (EC 2.4.1.-), 1 protein
- Alpha-1,2-mannosyltransferase MNN21 (EC 2.4.1.-), 1 protein
- Alpha-1,2-mannosyltransferase MNN22 (EC 2.4.1.-), 1 protein
- Alpha-1,2-mannosyltransferase MNN23 (EC 2.4.1.-), 1 protein
- Alpha-1,2-mannosyltransferase MNN24 (EC 2.4.1.-), 1 protein
- Alpha-1,2-mannosyltransferase MNN26 (EC 2.4.1.-), 1 protein
- Mannan polymerase complex subunit MNN9, 1 protein
- Glycolipid 2-alpha-mannosyltransferase 1 (EC 2.4.1.-), 1 protein
- Putative alpha-1,3-mannosyltransferase MNT4 (EC 2.4.1.-), 1 protein
- Alpha-1,2-mannosyltransferase Alg9 (EC 2.4.1.259, 2.4.1.261), 1 protein: an alpha-D-Man-(1->2)-alpha-D-Man-(1->2)-alpha-D-Man-(1->3)-[alpha-D-Man-(1->3)-alpha-D-Man-(1->6)]-beta-D-Man-(1->4)-beta-D-GlcNAc-(1->4)-alpha-D-GlcNAc-diphospho-di-trans,poly-cis-dolichol + a di-trans,poly-cis-dolichyl beta-D-mannosyl phosphate = an alpha-D-Man-(1->2)-alpha-D-Man-(1->2)-alpha-D-Man-(1->3)-[alpha-D-Man-(1->2)-alpha-D-Man-(1->3)-alpha-D-Man-(1->6)]-beta-D-Man-(1->4)-beta-D-GlcNAc-(1->4)-alpha-D-GlcNAc-diphospho-di-trans,poly-cis-dolichol + a di-trans,poly-cis-dolichyl phosphate + H(+); an alpha-D-Man-(1->2)-alpha-D-Man-(1->2)-alpha-D-Man-(1->3)-[alpha-D-Man-(1->2)-alpha-D-Man-(1->3)-[alpha-D-Man-(1->6)]-alpha-D-Man-(1->6)]-beta-D-Man-(1->4)-beta-D-GlcNAc-(1->4)-alpha-D-GlcNAc-diphospho-di-trans,poly-cis-dolichol + a di-trans,poly-cis-dolichyl beta-D-mannosyl phosphate = an alpha-D-Man-(1->2)-alpha-D-Man-(1->2)-alpha-D-Man-(1->3)-[alpha-D-Man-(1->2)-alpha-D-Man-(1->3)-[alpha-D-Man-(1->2)-alpha-D-Man-(1->6)]-alpha-D-Man-(1->6)]-beta-D-Man-(1->4)-beta-D-GlcNAc-(1->4)-alpha-D-GlcNAc-diphospho-di-trans,poly-cis-dolichol + a di-trans,poly-cis-dolichyl phosphate + H(+)
- Galactosylgalactosylxylosylprotein 3-beta-glucuronosyltransferase I (EC 2.4.1.135), 1 protein: 3-O-(beta-D-galactosyl-(1->3)-beta-D-galactosyl-(1->4)-beta-D-xylosyl)-L-seryl-[protein] + UDP-alpha-D-glucuronate = 3-O-(beta-D-GlcA-(1->3)-beta-D-Gal-(1->3)-beta-D-Gal-(1->4)-beta-D-Xyl)-L-seryl-[protein] + UDP + H(+)
- Galactosylgalactosylxylosylprotein 3-beta-glucuronosyltransferase P (EC 2.4.1.135), 1 protein: 3-O-(beta-D-galactosyl-(1->3)-beta-D-galactosyl-(1->4)-beta-D-xylosyl)-L-seryl-[protein] + UDP-alpha-D-glucuronate = 3-O-(beta-D-GlcA-(1->3)-beta-D-Gal-(1->3)-beta-D-Gal-(1->4)-beta-D-Xyl)-L-seryl-[protein] + UDP + H(+)
- Galactosylgalactosylxylosylprotein 3-beta-glucuronosyltransferase S (EC 2.4.1.135), 1 protein: 3-O-(beta-D-galactosyl-(1->3)-beta-D-galactosyl-(1->4)-beta-D-xylosyl)-L-seryl-[protein] + UDP-alpha-D-glucuronate = 3-O-(beta-D-GlcA-(1->3)-beta-D-Gal-(1->3)-beta-D-Gal-(1->4)-beta-D-Xyl)-L-seryl-[protein] + UDP + H(+)
- Polypeptide N-acetylgalactosaminyltransferase 35A (EC 2.4.1.41), 1 protein: L-seryl-[protein] + UDP-N-acetyl-alpha-D-galactosamine = a 3-O-[N-acetyl-alpha-D-galactosaminyl]-L-seryl-[protein] + UDP + H(+); L-threonyl-[protein] + UDP-N-acetyl-alpha-D-galactosamine = a 3-O-[N-acetyl-alpha-D-galactosaminyl]-L-threonyl-[protein] + UDP + H(+)
- N-acetylgalactosaminyltransferase 4 (EC 2.4.1.41), 1 protein: L-seryl-[protein] + UDP-N-acetyl-alpha-D-galactosamine = a 3-O-[N-acetyl-alpha-D-galactosaminyl]-L-seryl-[protein] + UDP + H(+); L-threonyl-[protein] + UDP-N-acetyl-alpha-D-galactosamine = a 3-O-[N-acetyl-alpha-D-galactosaminyl]-L-threonyl-[protein] + UDP + H(+)
- N-acetylgalactosaminyltransferase 6 (EC 2.4.1.41), 1 protein: L-seryl-[protein] + UDP-N-acetyl-alpha-D-galactosamine = a 3-O-[N-acetyl-alpha-D-galactosaminyl]-L-seryl-[protein] + UDP + H(+); L-threonyl-[protein] + UDP-N-acetyl-alpha-D-galactosamine = a 3-O-[N-acetyl-alpha-D-galactosaminyl]-L-threonyl-[protein] + UDP + H(+)
- Polypeptide N-acetylgalactosaminyltransferase 8 (EC 2.4.1.41), 1 protein: L-seryl-[protein] + UDP-N-acetyl-alpha-D-galactosamine = a 3-O-[N-acetyl-alpha-D-galactosaminyl]-L-seryl-[protein] + UDP + H(+); L-threonyl-[protein] + UDP-N-acetyl-alpha-D-galactosamine = a 3-O-[N-acetyl-alpha-D-galactosaminyl]-L-threonyl-[protein] + UDP + H(+)
- Putative polypeptide N-acetylgalactosaminyltransferase 9 (EC 2.4.1.41), 1 protein: L-seryl-[protein] + UDP-N-acetyl-alpha-D-galactosamine = a 3-O-[N-acetyl-alpha-D-galactosaminyl]-L-seryl-[protein] + UDP + H(+); L-threonyl-[protein] + UDP-N-acetyl-alpha-D-galactosamine = a 3-O-[N-acetyl-alpha-D-galactosaminyl]-L-threonyl-[protein] + UDP + H(+)
- Protein O-mannosyl-transferase Tmtc1 (EC 2.4.1.109), 1 protein: a di-trans,poly-cis-dolichyl beta-D-mannosyl phosphate + L-seryl-[protein] = 3-O-(alpha-D-mannosyl)-L-seryl-[protein] + a di-trans,poly-cis-dolichyl phosphate + H(+); a di-trans,poly-cis-dolichyl beta-D-mannosyl phosphate + L-threonyl-[protein] = 3-O-(alpha-D-mannosyl)-L-threonyl-[protein] + a di-trans,poly-cis-dolichyl phosphate + H(+)
- Protein O-mannosyl-transferase Tmtc2 (EC 2.4.1.109), 1 protein: a di-trans,poly-cis-dolichyl beta-D-mannosyl phosphate + L-seryl-[protein] = 3-O-(alpha-D-mannosyl)-L-seryl-[protein] + a di-trans,poly-cis-dolichyl phosphate + H(+); a di-trans,poly-cis-dolichyl beta-D-mannosyl phosphate + L-threonyl-[protein] = 3-O-(alpha-D-mannosyl)-L-threonyl-[protein] + a di-trans,poly-cis-dolichyl phosphate + H(+)
- Protein O-mannosyl-transferase Tmtc3 (EC 2.4.1.109), 1 protein: a di-trans,poly-cis-dolichyl beta-D-mannosyl phosphate + L-seryl-[protein] = 3-O-(alpha-D-mannosyl)-L-seryl-[protein] + a di-trans,poly-cis-dolichyl phosphate + H(+); a di-trans,poly-cis-dolichyl beta-D-mannosyl phosphate + L-threonyl-[protein] = 3-O-(alpha-D-mannosyl)-L-threonyl-[protein] + a di-trans,poly-cis-dolichyl phosphate + H(+)
- Protein O-mannosyl-transferase Tmtc4 (EC 2.4.1.109), 1 protein: a di-trans,poly-cis-dolichyl beta-D-mannosyl phosphate + L-seryl-[protein] = 3-O-(alpha-D-mannosyl)-L-seryl-[protein] + a di-trans,poly-cis-dolichyl phosphate + H(+); a di-trans,poly-cis-dolichyl beta-D-mannosyl phosphate + L-threonyl-[protein] = 3-O-(alpha-D-mannosyl)-L-threonyl-[protein] + a di-trans,poly-cis-dolichyl phosphate + H(+)
- Beta1,4-N-acetylgalactosaminyltransferase A (EC 2.4.1.244), 1 protein: an N-acetyl-beta-D-glucosaminyl derivative + UDP-N-acetyl-alpha-D-galactosamine = an N-acetyl-beta-D-galactosaminyl-(1->4)-N-acetyl-beta-D-glucosaminyl derivative + UDP + H(+); a beta-D-GlcNAc-(1->3)-beta-D-Man-(1->4)-beta-D-Glc-(1<->1)-ceramide + UDP-N-acetyl-alpha-D-galactosamine = a beta-D-GalNAc-(1->4)-beta-D-GlcNAc-(1->3)-beta-D-Man-(1->4)-beta-D-Glc-(1<->1)-Cer + UDP + H(+)
- Beta1,4-N-acetylgalactosaminyltransferase B (EC 2.4.1.244), 1 protein: an N-acetyl-beta-D-glucosaminyl derivative + UDP-N-acetyl-alpha-D-galactosamine = an N-acetyl-beta-D-galactosaminyl-(1->4)-N-acetyl-beta-D-glucosaminyl derivative + UDP + H(+); a beta-D-GlcNAc-(1->3)-beta-D-Man-(1->4)-beta-D-Glc-(1<->1)-ceramide + UDP-N-acetyl-alpha-D-galactosamine = a beta-D-GalNAc-(1->4)-beta-D-GlcNAc-(1->3)-beta-D-Man-(1->4)-beta-D-Glc-(1<->1)-Cer + UDP + H(+)
- Beta-1,4-galactosyltransferase 7 (EC 2.4.1.133), 1 protein: 3-O-(beta-D-xylosyl)-L-seryl-[protein] + UDP-alpha-D-galactose = 3-O-(beta-D-galactosyl-(1->4)-beta-D-xylosyl)-L-seryl-[protein] + UDP + H(+)
- Dolichyl-P-Man:Man5GlcNAc2-PP-dolichol alpha-1,3-mannosyltransferase l(2)not2 (EC 2.4.1.258), 1 protein: an alpha-D-Man-(1->2)-alpha-D-Man-(1->2)-alpha-D-Man-(1->3)-[alpha-D-Man-(1->6)]-beta-D-Man-(1->4)-beta-D-GlcNAc-(1->4)-alpha-D-GlcNAc-diphospho-di-trans,poly-cis-dolichol + a di-trans,poly-cis-dolichyl beta-D-mannosyl phosphate = an alpha-D-Man-(1->2)-alpha-D-Man-(1->2)-alpha-D-Man-(1->3)-[alpha-D-Man-(1->3)-alpha-D-Man-(1->6)]-beta-D-Man-(1->4)-beta-D-GlcNAc-(1->4)-alpha-D-GlcNAc-diphospho-di-trans,poly-cis-dolichol + a di-trans,poly-cis-dolichyl phosphate + H(+)
- Putative polypeptide N-acetylgalactosaminyltransferase 13 (EC 2.4.1.41), 1 protein: L-seryl-[protein] + UDP-N-acetyl-alpha-D-galactosamine = a 3-O-[N-acetyl-alpha-D-galactosaminyl]-L-seryl-[protein] + UDP + H(+); L-threonyl-[protein] + UDP-N-acetyl-alpha-D-galactosamine = a 3-O-[N-acetyl-alpha-D-galactosaminyl]-L-threonyl-[protein] + UDP + H(+)
- Exostosin-2 (EC 2.4.1.224, 2.4.1.225), 1 protein: 3-O-{[(1->4)-beta-D-GlcA-(1->4)-alpha-D-GlcNAc](n)-(1->4)-beta-D-GlcA-(1->3)-beta-D-Gal-(1->3)-beta-D-Gal-(1->4)-beta-D-Xyl}-L-seryl-[protein] + UDP-N-acetyl-alpha-D-glucosamine = 3-O-{alpha-D-GlcNAc-[(1->4)-beta-D-GlcA-(1->4)-alpha-D-GlcNAc](n)-(1->4)-beta-D-GlcA-(1->3)-beta-D-Gal-(1->3)-beta-D-Gal-(1->4)-beta-D-Xyl}-L-seryl-[protein] + UDP + H(+); 3-O-{alpha-D-GlcNAc-[(1->4)-beta-D-GlcA-(1->4)-alpha-D-GlcNAc](n)-(1->4)-beta-D-GlcA-(1->3)-beta-D-Gal-(1->3)-beta-D-Gal-(1->4)-beta-D-Xyl}-L-seryl-[protein] + UDP-alpha-D-glucuronate = 3-O-{[(1->4)-beta-D-GlcA-(1->4)-alpha-D-GlcNAc](n+1)-(1->4)-beta-D-GlcA-(1->3)-beta-D-Gal-(1->3)-beta-D-Gal-(1->4)-beta-D-Xyl}-L-seryl-[protein] + UDP + H(+)
- Exostosin-1 (EC 2.4.1.224, 2.4.1.225), 1 protein: 3-O-{[(1->4)-beta-D-GlcA-(1->4)-alpha-D-GlcNAc](n)-(1->4)-beta-D-GlcA-(1->3)-beta-D-Gal-(1->3)-beta-D-Gal-(1->4)-beta-D-Xyl}-L-seryl-[protein] + UDP-N-acetyl-alpha-D-glucosamine = 3-O-{alpha-D-GlcNAc-[(1->4)-beta-D-GlcA-(1->4)-alpha-D-GlcNAc](n)-(1->4)-beta-D-GlcA-(1->3)-beta-D-Gal-(1->3)-beta-D-Gal-(1->4)-beta-D-Xyl}-L-seryl-[protein] + UDP + H(+); 3-O-{alpha-D-GlcNAc-[(1->4)-beta-D-GlcA-(1->4)-alpha-D-GlcNAc](n)-(1->4)-beta-D-GlcA-(1->3)-beta-D-Gal-(1->3)-beta-D-Gal-(1->4)-beta-D-Xyl}-L-seryl-[protein] + UDP-alpha-D-glucuronate = 3-O-{[(1->4)-beta-D-GlcA-(1->4)-alpha-D-GlcNAc](n+1)-(1->4)-beta-D-GlcA-(1->3)-beta-D-Gal-(1->3)-beta-D-Gal-(1->4)-beta-D-Xyl}-L-seryl-[protein] + UDP + H(+)
- Probable dolichyl pyrophosphate Glc1Man9GlcNAc2 alpha-1,3-glucosyltransferase (EC 2.4.1.265), 1 protein: an alpha-D-Glc-(1->3)-alpha-D-Man-(1->2)-alpha-D-Man-(1->2)-alpha-D-Man-(1->3)-[alpha-D-Man-(1->2)-alpha-D-Man-(1->3)-[alpha-D-Man-(1->2)-alpha-D-Man-(1->6)]-alpha-D-Man-(1->6)]-beta-D-Man-(1->4)-beta-D-GlcNAc-(1->4)-alpha-D-GlcNAc-diphospho-di-trans,poly-cis-dolichol + a di-trans,poly-cis-dolichyl beta-D-glucosyl phosphate = an alpha-D-Glc-(1->3)-alpha-D-Glc-(1->3)-alpha-D-Man-(1->2)-alpha-D-Man-(1->2)-alpha-D-Man-(1->3)-[alpha-D-Man-(1->2)-alpha-D-Man-(1->3)-[alpha-D-Man-(1->2)-alpha-D-Man-(1->6)]-alpha-D-Man-(1->6)]-beta-D-Man-(1->4)-beta-D-GlcNAc-(1->4)-alpha-D-GlcNAc-diphospho-di-trans,poly-cis-dolichol + a di-trans,poly-cis-dolichyl phosphate + H(+)
- Putative dolichyldiphosphatase (EC 3.6.1.43), 1 protein: a di-trans,poly-cis-dolichyl diphosphate + H2O = a di-trans,poly-cis-dolichyl phosphate + phosphate + H(+)
- Alpha-1,3/1,6-mannosyltransferase alg-2 (EC 2.4.1.132, 2.4.1.257), 1 protein: a beta-D-Man-(1->4)-beta-D-GlcNAc-(1->4)-alpha-D-GlcNAc-diphospho-di-trans,poly-cis-dolichol + GDP-alpha-D-mannose = an alpha-D-Man-(1->3)-beta-D-Man-(1->4)-beta-D-GlcNAc-(1->4)-alpha-D-GlcNAc-diphospho-di-trans,poly-cis-dolichol + GDP + H(+); an alpha-D-Man-(1->3)-beta-D-Man-(1->4)-beta-D-GlcNAc-(1->4)-alpha-D-GlcNAc-diphospho-di-trans,poly-cis-dolichol + GDP-alpha-D-mannose = an alpha-D-Man-(1->3)-[alpha-D-Man-(1->6)]-beta-D-Man-(1->4)-beta-D-GlcNAc-(1->4)-alpha-D-GlcNAc-diphospho-di-trans,poly-cis-dolichol + GDP + H(+)
- Dehydrodolichyl diphosphate synthase complex subunit SPAC4D7.04c (EC 2.5.1.87), 1 protein: n isopentenyl diphosphate + (2E,6E)-farnesyl diphosphate = a di-trans,poly-cis-polyprenyl diphosphate + n diphosphate
- Probable Dol-P-Man:Man(7)GlcNAc(2)-PP-Dol alpha-1,6-mannosyltransferase (EC 2.4.1.260), 1 protein: an alpha-D-Man-(1->2)-alpha-D-Man-(1->2)-alpha-D-Man-(1->3)-[alpha-D-Man-(1->2)-alpha-D-Man-(1->3)-alpha-D-Man-(1->6)]-beta-D-Man-(1->4)-beta-D-GlcNAc-(1->4)-alpha-D-GlcNAc-diphospho-di-trans,poly-cis-dolichol + a di-trans,poly-cis-dolichyl beta-D-mannosyl phosphate = an alpha-D-Man-(1->2)-alpha-D-Man-(1->2)-alpha-D-Man-(1->3)-[alpha-D-Man-(1->2)-alpha-D-Man-(1->3)-[alpha-D-Man-(1->6)]-alpha-D-Man-(1->6)]-beta-D-Man-(1->4)-beta-D-GlcNAc-(1->4)-alpha-D-GlcNAc-diphospho-di-trans,poly-cis-dolichol + a di-trans,poly-cis-dolichyl phosphate + H(+)
- Alpha-1,3/1,6-mannosyltransferase alg2 (EC 2.4.1.132, 2.4.1.257), 1 protein: a beta-D-Man-(1->4)-beta-D-GlcNAc-(1->4)-alpha-D-GlcNAc-diphospho-di-trans,poly-cis-dolichol + GDP-alpha-D-mannose = an alpha-D-Man-(1->3)-beta-D-Man-(1->4)-beta-D-GlcNAc-(1->4)-alpha-D-GlcNAc-diphospho-di-trans,poly-cis-dolichol + GDP + H(+); an alpha-D-Man-(1->3)-beta-D-Man-(1->4)-beta-D-GlcNAc-(1->4)-alpha-D-GlcNAc-diphospho-di-trans,poly-cis-dolichol + GDP-alpha-D-mannose = an alpha-D-Man-(1->3)-[alpha-D-Man-(1->6)]-beta-D-Man-(1->4)-beta-D-GlcNAc-(1->4)-alpha-D-GlcNAc-diphospho-di-trans,poly-cis-dolichol + GDP + H(+)
- Alpha-1,2-mannosyltransferase alg9 (EC 2.4.1.259, 2.4.1.261), 1 protein: an alpha-D-Man-(1->2)-alpha-D-Man-(1->2)-alpha-D-Man-(1->3)-[alpha-D-Man-(1->3)-alpha-D-Man-(1->6)]-beta-D-Man-(1->4)-beta-D-GlcNAc-(1->4)-alpha-D-GlcNAc-diphospho-di-trans,poly-cis-dolichol + a di-trans,poly-cis-dolichyl beta-D-mannosyl phosphate = an alpha-D-Man-(1->2)-alpha-D-Man-(1->2)-alpha-D-Man-(1->3)-[alpha-D-Man-(1->2)-alpha-D-Man-(1->3)-alpha-D-Man-(1->6)]-beta-D-Man-(1->4)-beta-D-GlcNAc-(1->4)-alpha-D-GlcNAc-diphospho-di-trans,poly-cis-dolichol + a di-trans,poly-cis-dolichyl phosphate + H(+); an alpha-D-Man-(1->2)-alpha-D-Man-(1->2)-alpha-D-Man-(1->3)-[alpha-D-Man-(1->2)-alpha-D-Man-(1->3)-[alpha-D-Man-(1->6)]-alpha-D-Man-(1->6)]-beta-D-Man-(1->4)-beta-D-GlcNAc-(1->4)-alpha-D-GlcNAc-diphospho-di-trans,poly-cis-dolichol + a di-trans,poly-cis-dolichyl beta-D-mannosyl phosphate = an alpha-D-Man-(1->2)-alpha-D-Man-(1->2)-alpha-D-Man-(1->3)-[alpha-D-Man-(1->2)-alpha-D-Man-(1->3)-[alpha-D-Man-(1->2)-alpha-D-Man-(1->6)]-alpha-D-Man-(1->6)]-beta-D-Man-(1->4)-beta-D-GlcNAc-(1->4)-alpha-D-GlcNAc-diphospho-di-trans,poly-cis-dolichol + a di-trans,poly-cis-dolichyl phosphate + H(+)
- Mannan polymerase complex subunit mnn9, 1 protein
- Probable dolichyl-diphosphooligosaccharide--protein glycosyltransferase subunit ost2, 1 protein
- Probable dolichyl-diphosphooligosaccharide--protein glycosyltransferase 4 kDa subunit, 1 protein
- Dolichyl-diphosphooligosaccharide--protein glycosyltransferase subunit ost5, 1 protein
- Dolichol kinase sec59 (EC 2.7.1.108), 1 protein: a di-trans,poly-cis-dolichol + CTP = a di-trans,poly-cis-dolichyl phosphate + CDP + H(+)
- Dolichyl-diphosphooligosaccharide--protein glycosyltransferase subunit stt3 (EC 2.4.99.18), 1 protein: a di-trans,poly-cis-dolichyl diphosphooligosaccharide + L-asparaginyl-[protein] = N(4)-(oligosaccharide-(1->4)-N-acetyl-beta-D-glucosaminyl-(1->4)-N-acetyl-beta-D-glucosaminyl)-L-asparaginyl-[protein] + a di-trans,poly-cis-dolichyl diphosphate + H(+)
- Dolichyl-diphosphooligosaccharide--protein glycosyltransferase subunit wbp1, 1 protein
- Dolichyldiphosphatase (EC 3.6.1.43), 1 protein: a di-trans,poly-cis-dolichyl diphosphate + H2O = a di-trans,poly-cis-dolichyl phosphate + phosphate + H(+)
- Glycolipid 2-alpha-mannosyltransferase (EC 2.4.1.-), 1 protein
- Alpha-1,2 mannosyltransferase KTR1 (EC 2.4.1.-), 1 protein
- Probable mannosyltransferase KTR2 (EC 2.4.1.-), 1 protein
- Mannosyltransferase KTR6 (EC 2.4.1.-), 1 protein
- ER degradation-enhancing alpha-mannosidase-like protein 1 (EC 3.2.1.210, 3.2.1.24), 1 protein: Hydrolysis of terminal, non-reducing alpha-D-mannose residues in alpha-D-mannosides.; N(4)-(alpha-D-Man-(1->2)-alpha-D-Man-(1->2)-alpha-D-Man-(1->3)-[alpha-D-Man-(1->3)-[alpha-D-Man-(1->2)-alpha-D-Man-(1->6)]-alpha-D-Man-(1->6)]-beta-D-Man-(1->4)-beta-D-GlcNAc-(1->4)-beta-D-GlcNAc)-L-asparaginyl-[protein] (N-glucan mannose isomer 8A1,2,3B1,3) + H2O = N(4)-(alpha-D-Man-(1->2)-alpha-D-Man-(1->2)-alpha-D-Man-(1->3)-[alpha-D-Man-(1->3)-[alpha-D-Man-(1->6)]-alpha-D-Man-(1->6)]-beta-D-Man-(1->4)-beta-D-GlcNAc-(1->4)-beta-D-GlcNAc)-L-asparaginyl-[protein] (N-glucan mannose isomer 7A1,2,3B3) + beta-D-mannose
- Putative endoplasmic reticulum mannosidase MNL2 (EC 3.2.1.-), 1 protein
- Mannan polymerase complexes subunit MNN9, 1 protein
- Endoplasmic reticulum mannosyl-oligosaccharide 1,2-alpha-mannosidase (EC 3.2.1.113, 3.2.1.209), 1 protein: N(4)-(alpha-D-Man-(1->2)-alpha-D-Man-(1->2)-alpha-D-Man-(1->3)-[alpha-D-Man-(1->2)-alpha-D-Man-(1->3)-[alpha-D-Man-(1->2)-alpha-D-Man-(1->6)]-alpha-D-Man-(1->6)]-beta-D-Man-(1->4)-beta-D-GlcNAc-(1->4)-beta-D-GlcNAc)-L-asparaginyl-[protein] (N-glucan mannose isomer 9A1,2,3B1,2,3) + 4 H2O = N(4)-(alpha-D-Man-(1->3)-[alpha-D-Man-(1->3)-[alpha-D-Man-(1->6)]-alpha-D-Man-(1->6)]-beta-D-Man-(1->4)-beta-D-GlcNAc-(1->4)-beta-D-GlcNAc)-L-asparaginyl-[protein] (N-glucan mannose isomer 5A1,2) + 4 beta-D-mannose; N(4)-(alpha-D-Man-(1->2)-alpha-D-Man-(1->2)-alpha-D-Man-(1->3)-[alpha-D-Man-(1->3)-[alpha-D-Man-(1->2)-alpha-D-Man-(1->6)]-alpha-D-Man-(1->6)]-beta-D-Man-(1->4)-beta-D-GlcNAc-(1->4)-beta-D-GlcNAc)-L-asparaginyl-[protein] (N-glucan mannose isomer 8A1,2,3B1,3) + 3 H2O = N(4)-(alpha-D-Man-(1->3)-[alpha-D-Man-(1->3)-[alpha-D-Man-(1->6)]-alpha-D-Man-(1->6)]-beta-D-Man-(1->4)-beta-D-GlcNAc-(1->4)-beta-D-GlcNAc)-L-asparaginyl-[protein] (N-glucan mannose isomer 5A1,2) + 3 beta-D-mannose; N(4)-(alpha-D-Man-(1->2)-alpha-D-Man-(1->2)-alpha-D-Man-(1->3)-[alpha-D-Man-(1->2)-alpha-D-Man-(1->3)-[alpha-D-Man-(1->2)-alpha-D-Man-(1->6)]-alpha-D-Man-(1->6)]-beta-D-Man-(1->4)-beta-D-GlcNAc-(1->4)-beta-D-GlcNAc)-L-asparaginyl-[protein] (N-glucan mannose isomer 9A1,2,3B1,2,3) + H2O = N(4)-(alpha-D-Man-(1->2)-alpha-D-Man-(1->2)-alpha-D-Man-(1->3)-[alpha-D-Man-(1->3)-[alpha-D-Man-(1->2)-alpha-D-Man-(1->6)]-alpha-D-Man-(1->6)]-beta-D-Man-(1->4)-beta-D-GlcNAc-(1->4)-beta-D-GlcNAc)-L-asparaginyl-[protein] (N-glucan mannose isomer 8A1,2,3B1,3) + beta-D-mannose
- Alpha-1,3-mannosyltransferase MNT2 (EC 2.4.1.-), 1 protein
- Alpha-1,3-mannosyltransferase MNT3 (EC 2.4.1.-), 1 protein
- Dolichyl-diphosphooligosaccharide--protein glycosyltransferase subunit OST2, 1 protein
- Dolichyl-diphosphooligosaccharide--protein glycosyltransferase subunit OST4, 1 protein
- Dolichyl-diphosphooligosaccharide--protein glycosyltransferase subunit OST5, 1 protein
- Dolichyl-diphosphooligosaccharide--protein glycosyltransferase subunit OST6, 1 protein
- Dolichyl-phosphate-mannose--protein mannosyltransferase 3 (EC 2.4.1.109), 1 protein: a di-trans,poly-cis-dolichyl beta-D-mannosyl phosphate + L-seryl-[protein] = 3-O-(alpha-D-mannosyl)-L-seryl-[protein] + a di-trans,poly-cis-dolichyl phosphate + H(+); a di-trans,poly-cis-dolichyl beta-D-mannosyl phosphate + L-threonyl-[protein] = 3-O-(alpha-D-mannosyl)-L-threonyl-[protein] + a di-trans,poly-cis-dolichyl phosphate + H(+)
- Probable dolichyl-phosphate-mannose--protein mannosyltransferase 7 (EC 2.4.1.109), 1 protein: a di-trans,poly-cis-dolichyl beta-D-mannosyl phosphate + L-seryl-[protein] = 3-O-(alpha-D-mannosyl)-L-seryl-[protein] + a di-trans,poly-cis-dolichyl phosphate + H(+); a di-trans,poly-cis-dolichyl beta-D-mannosyl phosphate + L-threonyl-[protein] = 3-O-(alpha-D-mannosyl)-L-threonyl-[protein] + a di-trans,poly-cis-dolichyl phosphate + H(+)
- Dehydrodolichyl diphosphate synthase complex subunit RER2 (EC 2.5.1.87), 1 protein: n isopentenyl diphosphate + (2E,6E)-farnesyl diphosphate = a di-trans,poly-cis-polyprenyl diphosphate + n diphosphate
- Dehydrodolichyl diphosphate synthase complex subunit SRT1 (EC 2.5.1.87), 1 protein: n isopentenyl diphosphate + (2E,6E)-farnesyl diphosphate = a di-trans,poly-cis-polyprenyl diphosphate + n diphosphate
- Dolichyl-diphosphooligosaccharide--protein glycosyltransferase subunit SWP1, 1 protein
- Dolichyl-diphosphooligosaccharide--protein glycosyltransferase subunit WBP1, 1 protein
- Probable mannosyltransferase YUR1 (EC 2.4.1.-), 1 protein
- Protein O-mannosyl-transferase F38B6.6 (EC 2.4.1.109), 1 protein: a di-trans,poly-cis-dolichyl beta-D-mannosyl phosphate + L-seryl-[protein] = 3-O-(alpha-D-mannosyl)-L-seryl-[protein] + a di-trans,poly-cis-dolichyl phosphate + H(+); a di-trans,poly-cis-dolichyl beta-D-mannosyl phosphate + L-threonyl-[protein] = 3-O-(alpha-D-mannosyl)-L-threonyl-[protein] + a di-trans,poly-cis-dolichyl phosphate + H(+)
- Alpha-1,2-mannosyltransferase algn-9 (EC 2.4.1.259, 2.4.1.261), 1 protein: an alpha-D-Man-(1->2)-alpha-D-Man-(1->2)-alpha-D-Man-(1->3)-[alpha-D-Man-(1->3)-alpha-D-Man-(1->6)]-beta-D-Man-(1->4)-beta-D-GlcNAc-(1->4)-alpha-D-GlcNAc-diphospho-di-trans,poly-cis-dolichol + a di-trans,poly-cis-dolichyl beta-D-mannosyl phosphate = an alpha-D-Man-(1->2)-alpha-D-Man-(1->2)-alpha-D-Man-(1->3)-[alpha-D-Man-(1->2)-alpha-D-Man-(1->3)-alpha-D-Man-(1->6)]-beta-D-Man-(1->4)-beta-D-GlcNAc-(1->4)-alpha-D-GlcNAc-diphospho-di-trans,poly-cis-dolichol + a di-trans,poly-cis-dolichyl phosphate + H(+); an alpha-D-Man-(1->2)-alpha-D-Man-(1->2)-alpha-D-Man-(1->3)-[alpha-D-Man-(1->2)-alpha-D-Man-(1->3)-[alpha-D-Man-(1->6)]-alpha-D-Man-(1->6)]-beta-D-Man-(1->4)-beta-D-GlcNAc-(1->4)-alpha-D-GlcNAc-diphospho-di-trans,poly-cis-dolichol + a di-trans,poly-cis-dolichyl beta-D-mannosyl phosphate = an alpha-D-Man-(1->2)-alpha-D-Man-(1->2)-alpha-D-Man-(1->3)-[alpha-D-Man-(1->2)-alpha-D-Man-(1->3)-[alpha-D-Man-(1->2)-alpha-D-Man-(1->6)]-alpha-D-Man-(1->6)]-beta-D-Man-(1->4)-beta-D-GlcNAc-(1->4)-alpha-D-GlcNAc-diphospho-di-trans,poly-cis-dolichol + a di-trans,poly-cis-dolichyl phosphate + H(+)
- Beta-1,3-galactosyltransferase bre-5 (EC 2.4.1.-), 1 protein
- Dolichyl-diphosphooligosaccharide--protein glycosyltransferase subunit dad-1, 1 protein
- Glycoprotein 3-alpha-L-fucosyltransferase fut-1 (EC 2.4.1.214), 1 protein: N(4)-{beta-D-GlcNAc-(1->2)-alpha-D-Man-(1->3)-[beta-D-GlcNAc-(1->2)-alpha-D-Man-(1->6)]-beta-D-Man-(1->4)-beta-D-GlcNAc-(1->4)-beta-D-GlcNAc}-L-asparaginyl-[protein] + GDP-beta-L-fucose = N(4)-{beta-D-GlcNAc-(1->2)-alpha-D-Man-(1->3)-[beta-D-GlcNAc-(1->2)-alpha-D-Man-(1->6)]-beta-D-Man-(1->4)-beta-D-GlcNAc-(1->4)-[alpha-L-Fuc(1->3)]-beta-D-GlcNAc}-L-asparaginyl-[protein] + GDP + H(+)
- Alpha-(1,3)-fucosyltransferase fut-3 (EC 2.4.1.65), 1 protein: a beta-D-galactosyl-(1->3)-N-acetyl-beta-D-glucosaminyl derivative + GDP-beta-L-fucose = a beta-D-galactosyl-(1->3)-[alpha-L-fucosyl-(1->4)]-N-acetyl-beta-D-glucosaminyl derivative + GDP + H(+)
- Alpha-(1,3)-fucosyltransferase fut-5 (EC 2.4.1.65), 1 protein: a beta-D-galactosyl-(1->3)-N-acetyl-beta-D-glucosaminyl derivative + GDP-beta-L-fucose = a beta-D-galactosyl-(1->3)-[alpha-L-fucosyl-(1->4)]-N-acetyl-beta-D-glucosaminyl derivative + GDP + H(+)
- Alpha-(1,3)-fucosyltransferase fut-6 (EC 2.4.1.-), 1 protein
- Putative polypeptide N-acetylgalactosaminyltransferase 11 (EC 2.4.1.41), 1 protein: L-seryl-[protein] + UDP-N-acetyl-alpha-D-galactosamine = a 3-O-[N-acetyl-alpha-D-galactosaminyl]-L-seryl-[protein] + UDP + H(+); L-threonyl-[protein] + UDP-N-acetyl-alpha-D-galactosamine = a 3-O-[N-acetyl-alpha-D-galactosaminyl]-L-threonyl-[protein] + UDP + H(+)
- Putative alpha-1,3-mannosyl-glycoprotein 2-beta-N-acetylglucosaminyltransferase (EC 2.4.1.101), 1 protein: N(4)-(alpha-D-Man-(1->3)-[alpha-D-Man-(1->3)-[alpha-D-Man-(1->6)]-alpha-D-Man-(1->6)]-beta-D-Man-(1->4)-beta-D-GlcNAc-(1->4)-beta-D-GlcNAc)-L-asparaginyl-[protein] (N-glucan mannose isomer 5A1,2) + UDP-N-acetyl-alpha-D-glucosamine = N(4)-{beta-D-GlcNAc-(1->2)-alpha-D-Man-(1->3)-[alpha-D-Man-(1->3)-[alpha-D-Man-(1->6)]-alpha-D-Man-(1->6)]-beta-D-Man-(1->4)-beta-D-GlcNAc-(1->4)-beta-D-GlcNAc}-L-asparaginyl-[protein] + UDP + H(+)
- Alpha-1,6-mannosylglycoprotein 6-beta-N-acetylglucosaminyltransferase (EC 2.4.1.155), 1 protein: N(4)-{beta-D-GlcNAc-(1->2)-[beta-D-GlcNAc-(1->4)]-alpha-D-Man-(1->3)-[beta-D-GlcNAc-(1->2)-alpha-D-Man-(1->6)]-beta-D-Man-(1->4)-beta-D-GlcNAc-(1->4)-beta-D-GlcNAc}-L-asparaginyl-[protein] + UDP-N-acetyl-alpha-D-glucosamine = N(4)-{beta-D-GlcNAc-(1->2)-[beta-D-GlcNAc-(1->4)]-alpha-D-Man-(1->3)-[beta-D-GlcNAc-(1->2)-[beta-D-GlcNAc-(1->6)]-alpha-D-Man-(1->6)]-beta-D-Man-(1->4)-beta-D-GlcNAc-(1->4)-beta-D-GlcNAc}-L-asparaginyl-[protein] + UDP + H(+)
- Probable N-acetylgalactosaminyltransferase 6 (EC 2.4.1.-), 1 protein
- Probable N-acetylgalactosaminyltransferase 7 (EC 2.4.1.-), 1 protein
- Probable N-acetylgalactosaminyltransferase 8 (EC 2.4.1.-), 1 protein
- Probable N-acetylgalactosaminyltransferase 9 (EC 2.4.1.-), 1 protein
- Mannosyl-oligosaccharide 1,2-alpha-mannosidase mans-2 (EC 3.2.1.113), 1 protein: N(4)-(alpha-D-Man-(1->2)-alpha-D-Man-(1->2)-alpha-D-Man-(1->3)-[alpha-D-Man-(1->2)-alpha-D-Man-(1->3)-[alpha-D-Man-(1->2)-alpha-D-Man-(1->6)]-alpha-D-Man-(1->6)]-beta-D-Man-(1->4)-beta-D-GlcNAc-(1->4)-beta-D-GlcNAc)-L-asparaginyl-[protein] (N-glucan mannose isomer 9A1,2,3B1,2,3) + 4 H2O = N(4)-(alpha-D-Man-(1->3)-[alpha-D-Man-(1->3)-[alpha-D-Man-(1->6)]-alpha-D-Man-(1->6)]-beta-D-Man-(1->4)-beta-D-GlcNAc-(1->4)-beta-D-GlcNAc)-L-asparaginyl-[protein] (N-glucan mannose isomer 5A1,2) + 4 beta-D-mannose; N(4)-(alpha-D-Man-(1->2)-alpha-D-Man-(1->2)-alpha-D-Man-(1->3)-[alpha-D-Man-(1->3)-[alpha-D-Man-(1->2)-alpha-D-Man-(1->6)]-alpha-D-Man-(1->6)]-beta-D-Man-(1->4)-beta-D-GlcNAc-(1->4)-beta-D-GlcNAc)-L-asparaginyl-[protein] (N-glucan mannose isomer 8A1,2,3B1,3) + 3 H2O = N(4)-(alpha-D-Man-(1->3)-[alpha-D-Man-(1->3)-[alpha-D-Man-(1->6)]-alpha-D-Man-(1->6)]-beta-D-Man-(1->4)-beta-D-GlcNAc-(1->4)-beta-D-GlcNAc)-L-asparaginyl-[protein] (N-glucan mannose isomer 5A1,2) + 3 beta-D-mannose
- Beta-1,4-N-acetylgalactosaminyltransferase ngat-1 (EC 2.4.1.-), 1 protein
- Xylosylprotein 4-beta-galactosyltransferase (EC 2.4.1.133), 1 protein: 3-O-(beta-D-xylosyl)-L-seryl-[protein] + UDP-alpha-D-galactose = 3-O-(beta-D-galactosyl-(1->4)-beta-D-xylosyl)-L-seryl-[protein] + UDP + H(+)
- Dolichyl-diphosphooligosaccharide--protein glycosyltransferase subunit stt-3 (EC 2.4.99.18), 1 protein: a di-trans,poly-cis-dolichyl diphosphooligosaccharide + L-asparaginyl-[protein] = N(4)-(oligosaccharide-(1->4)-N-acetyl-beta-D-glucosaminyl-(1->4)-N-acetyl-beta-D-glucosaminyl)-L-asparaginyl-[protein] + a di-trans,poly-cis-dolichyl diphosphate + H(+)
- Glycoprotein-N-acetylgalactosamine 3-beta-galactosyltransferase 1-A (EC 2.4.1.122), 1 protein: an N-acetyl-alpha-D-galactosaminyl derivative + UDP-alpha-D-galactose = a beta-D-galactosyl-(1->3)-N-acetyl-alpha-D-galactosaminyl derivative + UDP + H(+)
- Glycoprotein-N-acetylgalactosamine 3-beta-galactosyltransferase 1-B (EC 2.4.1.122), 1 protein: an N-acetyl-alpha-D-galactosaminyl derivative + UDP-alpha-D-galactose = a beta-D-galactosyl-(1->3)-N-acetyl-alpha-D-galactosaminyl derivative + UDP + H(+)
- Exostosin-1a (EC 2.4.1.224, 2.4.1.225), 1 protein: 3-O-{[(1->4)-beta-D-GlcA-(1->4)-alpha-D-GlcNAc](n)-(1->4)-beta-D-GlcA-(1->3)-beta-D-Gal-(1->3)-beta-D-Gal-(1->4)-beta-D-Xyl}-L-seryl-[protein] + UDP-N-acetyl-alpha-D-glucosamine = 3-O-{alpha-D-GlcNAc-[(1->4)-beta-D-GlcA-(1->4)-alpha-D-GlcNAc](n)-(1->4)-beta-D-GlcA-(1->3)-beta-D-Gal-(1->3)-beta-D-Gal-(1->4)-beta-D-Xyl}-L-seryl-[protein] + UDP + H(+); 3-O-{alpha-D-GlcNAc-[(1->4)-beta-D-GlcA-(1->4)-alpha-D-GlcNAc](n)-(1->4)-beta-D-GlcA-(1->3)-beta-D-Gal-(1->3)-beta-D-Gal-(1->4)-beta-D-Xyl}-L-seryl-[protein] + UDP-alpha-D-glucuronate = 3-O-{[(1->4)-beta-D-GlcA-(1->4)-alpha-D-GlcNAc](n+1)-(1->4)-beta-D-GlcA-(1->3)-beta-D-Gal-(1->3)-beta-D-Gal-(1->4)-beta-D-Xyl}-L-seryl-[protein] + UDP + H(+)
- Exostosin-1b (EC 2.4.1.224, 2.4.1.225), 1 protein: 3-O-{[(1->4)-beta-D-GlcA-(1->4)-alpha-D-GlcNAc](n)-(1->4)-beta-D-GlcA-(1->3)-beta-D-Gal-(1->3)-beta-D-Gal-(1->4)-beta-D-Xyl}-L-seryl-[protein] + UDP-N-acetyl-alpha-D-glucosamine = 3-O-{alpha-D-GlcNAc-[(1->4)-beta-D-GlcA-(1->4)-alpha-D-GlcNAc](n)-(1->4)-beta-D-GlcA-(1->3)-beta-D-Gal-(1->3)-beta-D-Gal-(1->4)-beta-D-Xyl}-L-seryl-[protein] + UDP + H(+); 3-O-{alpha-D-GlcNAc-[(1->4)-beta-D-GlcA-(1->4)-alpha-D-GlcNAc](n)-(1->4)-beta-D-GlcA-(1->3)-beta-D-Gal-(1->3)-beta-D-Gal-(1->4)-beta-D-Xyl}-L-seryl-[protein] + UDP-alpha-D-glucuronate = 3-O-{[(1->4)-beta-D-GlcA-(1->4)-alpha-D-GlcNAc](n+1)-(1->4)-beta-D-GlcA-(1->3)-beta-D-Gal-(1->3)-beta-D-Gal-(1->4)-beta-D-Xyl}-L-seryl-[protein] + UDP + H(+)
- Exostosin-1c (EC 2.4.1.224, 2.4.1.225), 1 protein: 3-O-{[(1->4)-beta-D-GlcA-(1->4)-alpha-D-GlcNAc](n)-(1->4)-beta-D-GlcA-(1->3)-beta-D-Gal-(1->3)-beta-D-Gal-(1->4)-beta-D-Xyl}-L-seryl-[protein] + UDP-N-acetyl-alpha-D-glucosamine = 3-O-{alpha-D-GlcNAc-[(1->4)-beta-D-GlcA-(1->4)-alpha-D-GlcNAc](n)-(1->4)-beta-D-GlcA-(1->3)-beta-D-Gal-(1->3)-beta-D-Gal-(1->4)-beta-D-Xyl}-L-seryl-[protein] + UDP + H(+); 3-O-{alpha-D-GlcNAc-[(1->4)-beta-D-GlcA-(1->4)-alpha-D-GlcNAc](n)-(1->4)-beta-D-GlcA-(1->3)-beta-D-Gal-(1->3)-beta-D-Gal-(1->4)-beta-D-Xyl}-L-seryl-[protein] + UDP-alpha-D-glucuronate = 3-O-{[(1->4)-beta-D-GlcA-(1->4)-alpha-D-GlcNAc](n+1)-(1->4)-beta-D-GlcA-(1->3)-beta-D-Gal-(1->3)-beta-D-Gal-(1->4)-beta-D-Xyl}-L-seryl-[protein] + UDP + H(+)
- Dolichyl-diphosphooligosaccharide--protein glycosyltransferase subunit dad1, 1 protein
- Oligosaccharyltransferase complex subunit ostc-A, 1 protein
- Oligosaccharyltransferase complex subunit ostc-B, 1 protein
- Protein O-mannosyl-transferase tmtc2 (EC 2.4.1.109), 1 protein: a di-trans,poly-cis-dolichyl beta-D-mannosyl phosphate + L-seryl-[protein] = 3-O-(alpha-D-mannosyl)-L-seryl-[protein] + a di-trans,poly-cis-dolichyl phosphate + H(+); a di-trans,poly-cis-dolichyl beta-D-mannosyl phosphate + L-threonyl-[protein] = 3-O-(alpha-D-mannosyl)-L-threonyl-[protein] + a di-trans,poly-cis-dolichyl phosphate + H(+)
- Probable mannosyl-oligosaccharide alpha-1,2-mannosidase ARB_00035 (EC 3.2.1.113), 1 protein: N(4)-(alpha-D-Man-(1->2)-alpha-D-Man-(1->2)-alpha-D-Man-(1->3)-[alpha-D-Man-(1->2)-alpha-D-Man-(1->3)-[alpha-D-Man-(1->2)-alpha-D-Man-(1->6)]-alpha-D-Man-(1->6)]-beta-D-Man-(1->4)-beta-D-GlcNAc-(1->4)-beta-D-GlcNAc)-L-asparaginyl-[protein] (N-glucan mannose isomer 9A1,2,3B1,2,3) + 4 H2O = N(4)-(alpha-D-Man-(1->3)-[alpha-D-Man-(1->3)-[alpha-D-Man-(1->6)]-alpha-D-Man-(1->6)]-beta-D-Man-(1->4)-beta-D-GlcNAc-(1->4)-beta-D-GlcNAc)-L-asparaginyl-[protein] (N-glucan mannose isomer 5A1,2) + 4 beta-D-mannose; N(4)-(alpha-D-Man-(1->2)-alpha-D-Man-(1->2)-alpha-D-Man-(1->3)-[alpha-D-Man-(1->3)-[alpha-D-Man-(1->2)-alpha-D-Man-(1->6)]-alpha-D-Man-(1->6)]-beta-D-Man-(1->4)-beta-D-GlcNAc-(1->4)-beta-D-GlcNAc)-L-asparaginyl-[protein] (N-glucan mannose isomer 8A1,2,3B1,3) + 3 H2O = N(4)-(alpha-D-Man-(1->3)-[alpha-D-Man-(1->3)-[alpha-D-Man-(1->6)]-alpha-D-Man-(1->6)]-beta-D-Man-(1->4)-beta-D-GlcNAc-(1->4)-beta-D-GlcNAc)-L-asparaginyl-[protein] (N-glucan mannose isomer 5A1,2) + 3 beta-D-mannose
- Alpha-1,3-mannosyltransferase CMT1 (EC 2.4.1.-), 1 protein
- Dolichyl-phosphate beta-glucosyltransferase ALG5A (EC 2.4.1.117), 1 protein: a di-trans,poly-cis-dolichyl phosphate + UDP-alpha-D-glucose = a di-trans,poly-cis-dolichyl beta-D-glucosyl phosphate + UDP
- Dolichyl-phosphate beta-glucosyltransferase ALG5B (EC 2.4.1.117), 1 protein: a di-trans,poly-cis-dolichyl phosphate + UDP-alpha-D-glucose = a di-trans,poly-cis-dolichyl beta-D-glucosyl phosphate + UDP
- Dolichyl-phosphate beta-glucosyltransferase ALG5C (EC 2.4.1.117), 1 protein: a di-trans,poly-cis-dolichyl phosphate + UDP-alpha-D-glucose = a di-trans,poly-cis-dolichyl beta-D-glucosyl phosphate + UDP
- Dolichyl-phosphate beta-glucosyltransferase ALG5D (EC 2.4.1.117), 1 protein: a di-trans,poly-cis-dolichyl phosphate + UDP-alpha-D-glucose = a di-trans,poly-cis-dolichyl beta-D-glucosyl phosphate + UDP
- Dolichyl-phosphate beta-glucosyltransferase ALG5E (EC 2.4.1.117), 1 protein: a di-trans,poly-cis-dolichyl phosphate + UDP-alpha-D-glucose = a di-trans,poly-cis-dolichyl beta-D-glucosyl phosphate + UDP
- Alpha-1,6-mannosyl-glycoprotein 4-beta-N-acetylglucosaminyltransferase (EC 2.4.1.201), 1 protein: N(4)-{beta-D-GlcNAc-(1->2)-[beta-D-GlcNAc-(1->4)]-alpha-D-Man-(1->3)-[beta-D-GlcNAc-(1->2)-[beta-D-GlcNAc-(1->6)]-alpha-D-Man-(1->6)]-beta-D-Man-(1->4)-beta-D-GlcNAc-(1->4)-beta-D-GlcNAc}-L-asparaginyl-[protein] + UDP-N-acetyl-alpha-D-glucosamine = N(4)-{beta-D-GlcNAc-(1->2)-[beta-D-GlcNAc-(1->4)]-alpha-D-Man-(1->3)-[beta-D-GlcNAc-(1->2)-[beta-D-GlcNAc-(1->4)]-[beta-D-GlcNAc-(1->6)]-alpha-D-Man-(1->6)]-beta-D-Man-(1->4)-beta-D-GlcNAc-(1->4)-beta-D-GlcNAc}-L-asparaginyl-[protein] + UDP + H(+); an N(4)-{beta-D-GlcNAc-(1->2)-alpha-D-Man-(1->3)-[beta-D-GlcNAc-(1->2)-[beta-D-GlcNAc-(1->6)]-alpha-D-Man-(1->6)]-beta-D-Man-(1->4)-beta-D-GlcNAc-(1->4)-beta-D-GlcNAc}-L-asparaginyl-[protein] + UDP-N-acetyl-alpha-D-glucosamine = an N(4)-{beta-D-GlcNAc-(1->2)-alpha-D-Man-(1->3)-[beta-D-GlcNAc-(1->2)-[beta-D-GlcNAc-(1->4)]-[beta-D-GlcNAc-(1->6)]-alpha-D-Man-(1->6)]-beta-D-Man-(1->4)-beta-D-GlcNAc-(1->4)-beta-D-GlcNAc}-L-asparaginyl-[protein] + UDP + H(+)
- CMP-N-acetylneuraminate-beta-galactosamide-alpha-2,3-sialyltransferase 1 (EC 2.4.3.4), 1 protein: a beta-D-galactosyl-(1->3)-N-acetyl-alpha-D-galactosaminyl derivative + CMP-N-acetyl-beta-neuraminate = an N-acetyl-alpha-neuraminyl-(2->3)-beta-D-galactosyl-(1->3)-N-acetyl-alpha-D-galactosaminyl derivative + CMP + H(+)
- Galactoside 2-alpha-L-fucosyltransferase SEC1 (EC 2.4.1.-), 1 protein: a ganglioside GM1 + GDP-beta-L-fucose = a ganglioside Fuc-GM1 + GDP + H(+)
- Beta-N-acetyl-D-glucosaminide beta-1,4-N-acetylglucosaminyl-transferase (EC 2.4.1.-), 1 protein: an N-acetyl-beta-D-glucosaminyl derivative + UDP-N-acetyl-alpha-D-glucosamine = an N-acetyl-beta-D-glucosaminyl-(1->4)-N-acetyl-beta-D-glucosaminyl derivative + UDP + H(+)
- Polypeptide N-acetylgalactosaminyltransferase (EC 2.4.1.41), 1 protein: L-seryl-[protein] + UDP-N-acetyl-alpha-D-galactosamine = a 3-O-[N-acetyl-alpha-D-galactosaminyl]-L-seryl-[protein] + UDP + H(+); L-threonyl-[protein] + UDP-N-acetyl-alpha-D-galactosamine = a 3-O-[N-acetyl-alpha-D-galactosaminyl]-L-threonyl-[protein] + UDP + H(+)
- Xyloglucan galactosyltransferase KATAMARI1 homolog (EC 2.4.1.-), 1 protein
- Glycosyltransferase GlyA, 1 protein
- Glycosyltransferase GlyD, 1 protein
- Glycosyltransferase GlyE, 1 protein
- Glycosyltransferase GlyG, 1 protein
- N-acetylglucosaminyltransferase (EC 2.4.1.-), 1 protein: 3-O-[N-acetyl-alpha-D-glucosaminyl]-L-seryl-[protein] + UDP-N-acetyl-alpha-D-glucosamine = 3-O-[N-acetyl-beta-D-glucosaminyl-(1->6)-N-acetyl-alpha-D-glucosaminyl]-L-seryl-[protein] + UDP + H(+)
- Alpha-1,6-glucosyltransferase (EC 2.4.1.-), 1 protein
- O-glucosyltransferase LpsA (EC 2.4.1.-), 1 protein
- Mannosyl-oligosaccharide 1,2-alpha-mannosidase (EC 3.2.1.113), 1 protein: N(4)-(alpha-D-Man-(1->2)-alpha-D-Man-(1->2)-alpha-D-Man-(1->3)-[alpha-D-Man-(1->2)-alpha-D-Man-(1->3)-[alpha-D-Man-(1->2)-alpha-D-Man-(1->6)]-alpha-D-Man-(1->6)]-beta-D-Man-(1->4)-beta-D-GlcNAc-(1->4)-beta-D-GlcNAc)-L-asparaginyl-[protein] (N-glucan mannose isomer 9A1,2,3B1,2,3) + 4 H2O = N(4)-(alpha-D-Man-(1->3)-[alpha-D-Man-(1->3)-[alpha-D-Man-(1->6)]-alpha-D-Man-(1->6)]-beta-D-Man-(1->4)-beta-D-GlcNAc-(1->4)-beta-D-GlcNAc)-L-asparaginyl-[protein] (N-glucan mannose isomer 5A1,2) + 4 beta-D-mannose; N(4)-(alpha-D-Man-(1->2)-alpha-D-Man-(1->2)-alpha-D-Man-(1->3)-[alpha-D-Man-(1->3)-[alpha-D-Man-(1->2)-alpha-D-Man-(1->6)]-alpha-D-Man-(1->6)]-beta-D-Man-(1->4)-beta-D-GlcNAc-(1->4)-beta-D-GlcNAc)-L-asparaginyl-[protein] (N-glucan mannose isomer 8A1,2,3B1,3) + 3 H2O = N(4)-(alpha-D-Man-(1->3)-[alpha-D-Man-(1->3)-[alpha-D-Man-(1->6)]-alpha-D-Man-(1->6)]-beta-D-Man-(1->4)-beta-D-GlcNAc-(1->4)-beta-D-GlcNAc)-L-asparaginyl-[protein] (N-glucan mannose isomer 5A1,2) + 3 beta-D-mannose
- Dolichyl-diphosphooligosaccharide--protein glycosyltransferase 4 kDa subunit, 1 protein
- Di-trans,poly-cis-undecaprenyl-diphosphate synthase (EC 2.5.1.31), 1 protein: 8 isopentenyl diphosphate + (2E,6E)-farnesyl diphosphate = di-trans,octa-cis-undecaprenyl diphosphate + 8 diphosphate
- N,N'-diacetylbacillosaminyl-diphospho-undecaprenol alpha-1,3-N-acetylgalactosaminyltransferase (EC 2.4.1.290), 1 protein: N,N'-diacetyl-alpha-D-bacillosaminyl-tri-trans,hepta-cis-undecaprenyl diphosphate + UDP-N-acetyl-alpha-D-galactosamine = N-acetyl-alpha-D-galactosaminyl-(1->3)-N,N'-diacetyl-alpha-D-bacillosaminyl-tri-trans,hepta-cis-undecaprenyl diphosphate + UDP + H(+)
- Undecaprenyl phosphate N,N'-diacetylbacillosamine 1-phosphate transferase (EC 2.7.8.36), 1 protein: tri-trans,hepta-cis-undecaprenyl phosphate + UDP-N,N'-diacetylbacillosamine = N,N'-diacetyl-alpha-D-bacillosaminyl-tri-trans,hepta-cis-undecaprenyl diphosphate + UMP
- UDP-N-acetylbacillosamine N-acetyltransferase (EC 2.3.1.203), 1 protein: UDP-N-acetylbacillosamine + acetyl-CoA = UDP-N,N'-diacetylbacillosamine + CoA + H(+)
- UDP-N-acetylbacillosamine transaminase (EC 2.6.1.34), 1 protein: UDP-N-acetylbacillosamine + 2-oxoglutarate = UDP-2-acetamido-2,6-dideoxy-alpha-D-xylo-hex-4-ulose + L-glutamate
- UDP-N-acetyl-alpha-D-glucosamine C6 dehydratase (EC 4.2.1.135), 1 protein: UDP-N-acetyl-alpha-D-glucosamine = UDP-2-acetamido-2,6-dideoxy-alpha-D-xylo-hex-4-ulose + H2O
- GalNAc-alpha-(1->4)-GalNAc-alpha-(1->3)-diNAcBac-PP-undecaprenol alpha-1,4-N-acetyl-D-galactosaminyltransferase (EC 2.4.1.292), 1 protein: N-acetyl-alpha-D-galactosaminyl-(1->4)-N-acetyl-alpha-D-galactosaminyl-(1->3)-N,N'-diacetyl-alpha-D-bacillosaminyl-tri-trans,heptacis-undecaprenyl diphosphate + 3 UDP-N-acetyl-alpha-D-galactosamine = [alpha-D-GalNAc-(1->4)]4-alpha-D-GalNAc-(1->3)-alpha-D-diNAcBac-tri-trans,hepta-cis-undecaprenyl diphosphate + 3 UDP + 3 H(+)
